Organism: Pseudomonas paraeruginosa (strain DSM 24068 / PA7) (Pseudomonas aeruginosa (strain PA7))

Sub-pathway: 4-amino-4-deoxy-alpha-L-arabinose undecaprenyl phosphate from UDP-4-deoxy-4-formamido-beta-L-arabinose and undecaprenyl phosphate
Step 1 of 2: Undecaprenyl-phosphate 4-deoxy-4-formamido-L-arabinose transferase, gene arnC (PSPA7_1592), UniProt A6V1P1, EC 2.4.2.53
  UDP-4-deoxy-4-formamido-beta-L-arabinose + di-trans,octa-cis-undecaprenyl phosphate = 4-deoxy-4-formamido-alpha-L-arabinopyranosyl di-trans,octa-cis-undecaprenyl phosphate + UDP [RHEA:27722]
  Location: Cell inner membrane; Multi-pass membrane protein
  Function: Catalyzes the transfer of 4-deoxy-4-formamido-L-arabinose from UDP to undecaprenyl phosphate. The modified arabinose is attached to lipid A and is required for resistance to polymyxin and cationic antimicrobial peptides.
  Evidence for the pathway: by sequence model
Step 2 of 2: Probable 4-deoxy-4-formamido-L-arabinose-phosphoundecaprenol deformylase ArnD, gene arnD (PSPA7_1590), UniProt A6V1N9, EC 3.5.1.n3
  4-deoxy-4-formamido-alpha-L-arabinopyranosyl di-trans,octa-cis-undecaprenyl phosphate + H2O = 4-amino-4-deoxy-alpha-L-arabinopyranosyl di-trans,octa-cis-undecaprenyl phosphate + formate [RHEA:27734]
  Function: Catalyzes the deformylation of 4-deoxy-4-formamido-L-arabinose-phosphoundecaprenol to 4-amino-4-deoxy-L-arabinose-phosphoundecaprenol. The modified arabinose is attached to lipid A and is required for resistance to polymyxin and cationic antimicrobial peptides.
  Evidence for the pathway: by sequence model

Pathway: 4-amino-4-deoxy-alpha-L-arabinose undecaprenyl phosphate biosynthesis (glycolipid biosynthesis) in Pseudomonas paraeruginosa (strain DSM 24068 / PA7) (Pseudomonas aeruginosa (strain PA7)).
